Manganese ion homeostasis enabled by slc39a11 Drer
GO-CAM causal activity model. Organism: Danio rerio.
Gene products: slc39a11

Activities:
1. activity of slc39a11 [PMID 39114488]
   is causally upstream of or within manganese ion homeostasis [PMID 39114488]
2. activity of slc39a11 [PMID 39114488]
   is causally upstream of or within skeletal muscle atrophy [PMID 39114488]
3. activity of slc39a11 [PMID 39114488]
   is causally upstream of or within regulation of skeletal muscle tissue regeneration [PMID 39114488]
4. activity of slc39a11 [PMID 39114488]
   is causally upstream of or within swimming [PMID 39114488]